Source: MetaCyc pathway diagram

Processes:
1. daidzein + NADPH + O2 + H+ => NADP+ + 2'-hydroxydaidzein + H2O
   catalysed by: isoflavone-2'-hydroxylase; isoflavone 2'-hydroxylase
2. H+ + NADPH + 2'-hydroxydaidzein => (3R)-2'-hydroxydihydrodaidzein + NADP+
3. (3R)-2'-hydroxydihydrodaidzein + NADPH + H+ => NADP+ + (3R,4R)-7,2',4'-trihydroxyisoflavanol
   catalysed by: 2'-hydroxydihydrodaidzein reductase (inhibited by NADP+)
4. (3R,4R)-7,2',4'-trihydroxyisoflavanol => H2O + (6aR,11aR)-3,9-dihydroxypterocarpan
   catalysed by: pterocarpan synthase
5. O2 + (6aR,11aR)-3,9-dihydroxypterocarpan + H+ + NADPH => (-)-glycinol + H2O + NADP+
   catalysed by: 3,9-dihydroxypterocarpan 6a-monooxygenase

Pathway name: (-)-glycinol biosynthesis

Identifier: PWY-2761
